Relations of Homo sapiens UBE2W in Comparative Toxicogenomics Database, through Pathway Commons
Pathway Commons computed the links between genes from records about chemicals. Many just mean that two genes share a chemical or a treatment in the cited papers.

UBE2W has its expression controlled by INS [PMID 28628672]; NOG [PMID 27188386].
UBE2W is affected by 3-isobutyl-1-methyl-7H-xanthine [PMID 28628672]; 4,4'-sulfonyldiphenol [PMID 28628672]; 4-phenylbutyric acid [PMID 14583596]; CGP 52608 [PMID 28238834]; Copper [PMID 20971185]; Enterolactone [PMID 19167446]; Glyphosate [PMID 35377194]; Gold [PMID 25523186]; N(alpha)-methyl-L-tryptophan [PMID 31054353]; Silver [PMID 26014281]; all-trans-retinoic acid [PMID 33167477]; atrazine [PMID 22378314]; benzo[a]pyrene diol epoxide I [PMID 19150397]; bisphenol A [PMID 31601247]; clorgyline [PMID 19691856]; copper(II) sulfate [PMID 19549813]; coumestrol [PMID 19167446]; cyclosporin A [PMID 25562108]; dexamethasone [PMID 28628672]; dicrotophos [PMID 28302478]; dorsomorphin [PMID 27188386]; indometacin [PMID 28628672]; isotretinoin [PMID 20436886]; leflunomide [PMID 19751817, 28988120]; methotrexate [PMID 24449571].
UBE2W is affected by methylmercury chloride [PMID 28001369]; testosterone enanthate [PMID 17440010]; torcetrapib [PMID 23228038]; trichostatin A [PMID 26272509, 27188386]; urethane [PMID 28818685]; valproic acid [PMID 23179753, 24383497, 24935251, 25192806, 25979313, 26272509 and 2 more].
UBE2W is in a complex with RORA.